Mathematical model of human growth hormone (hGH)-stimulated cell proliferation explains the efficacy of hGH variants as receptor agonists or antagonists (CellML model, repository ModelEngineering/ExplorerSB)

Publication: PMID 15458315

This CellML model runs in both COR and OpenCell. The units have been checked and they are consistent. The CellML model may recreate the results of the original published model but there is no simple validation method as there are no "concentration against time" figures in the paper. The CellML model is based on equations A1a, A1b, A1c, A1d and A1e from the Appendix. Parameter values were taken from table 1 in the paper and were also supplied through correspondence with the original model author.
ABSTRACT: Human growth hormone (hGH) is a therapeutically important endocrine factor that signals various cell types. Structurally and functionally, the interactions of hGH with its receptor have been resolved in fine detail, such that hGH and hGH receptor variants can be practically engineered by either random or rational approaches to achieve significant changes in the free energies of binding. A somewhat unique feature of hGH action is its homodimerization of two hGH receptors, which is required for intracellular signaling and stimulation of cell proliferation, yet the potencies of hGH mutants in cell-based assays rarely correlate with their overall receptor-binding avidities. Here, a mathematical model of hGH-stimulated cell signaling is posed, accounting not only for binding interactions at the cell surface but induction of receptor endocytosis and downregulation as well. Receptor internalization affects ligand potency by imposing a limit on the lifetime of an active receptor complex, irrespective of ligand-receptor binding properties. The model thus explains, in quantitative terms, the numerous published observations regarding hGH receptor agonism and antagonism and challenges the interpretations of previous studies that have not considered receptor trafficking as a central regulatory mechanism in hGH signaling.
The original paper reference is cited below:
Mathematical model of human growth hormone (hGH)-stimulated cell proliferation explains the efficacy of hGH variants as receptor agonists or antagonists, Jason M. Haugh, 2004, Biotechnology Progress, volume 20, issue 5, 1337-1344. PubMed ID: 15458315

Component C
  values: C = 0 nanomolar
  d(C)/dtime = kf1 * L * R + k_x2 * D - (kr1 + kx2 * R + kt) * C
Component D
  values: D = 0 nanomolar
  d(D)/dtime = kx2 * R * C - (k_x2 + k_x1 + ke) * D
Component R
  values: R = 2000 nanomolar, R_initial = 2000 nanomolar
  d(R)/dtime = Vs + kr1 * C + (k_x2 + 2 * k_x1) * D + krec * Ri - (kf1 * L + kx2 * C + kt) * R
Component Ri
  values: Ri = 200 nanomolar
  d(Ri)/dtime = kt * (R + C) - (krec + kdeg) * Ri
Component signal
  signal = 2 * D / R_initial / (kappaE + 2 * D / R_initial)
Component model_parameters
  values: kf1 = 0.1 second order rate constant, kx2 = 4.83 second order rate constant, k_x2 = 0.016 first order rate constant, ke = 0.1 first order rate constant, kt = 0.005 first order rate constant, krec = 0 first order rate constant, kdeg = 0.05 first order rate constant, Vs = 10 flux, L = 0.01 nanomolar, kappaE = 0.2, KD = 1 nanomolar
  kr1 = KD * kf1
  k_x1 = 0.01 * kr1